Curated chemical-gene interactions, Comparative Toxicogenomics Database
Organism: Cricetulus griseus

Interactions in context:
- ABCB1A protein results in decreased susceptibility to the compound (PMID 7907587)

Effects on cell and tissue processes:
- the compound results in increased micronucleus organization, in Lung, Cell Line (PMID 33035519)
- the compound results in increased mitotic metaphase, in Lung, Cell Line (PMID 33035519)
- the compound results in decreased mitotic metaphase plate congression, in Lung, Cell Line (PMID 33035519)
- the compound results in decreased mitotic telophase, in Lung, Cell Line (PMID 33035519)

Compound: Vincristine (MeSH D014750)
